Relations of Homo sapiens oxalatosuccinate(3-) in HumanCyc, through Pathway Commons
These relations were computed from reaction records, so a cited paper may support only one of the underlying steps.

oxalatosuccinate(3-) is produced from D-threo-isocitrate(3-).
oxalatosuccinate(3-) is used to produce 2-oxoglutarate(2-) [PMID 9866202, 16489927].